SSTR5 (somatostatin receptor 5)
Signalling relations curated in SPIKE. Organism: Homo sapiens.

Member of: Rhodopsin-gamma (family)